Pathway figure: FGF2/MAST4/ERM pathway in SSC self-renewal
Paper: Mast4 knockout shows the regulation of spermatogonial stem cell self-renewal via the FGF2/ERM pathway. Seung-Jun Lee, et al. Cell Death Differ. 2021 May;28(5):1441-1454. PMC8167111, F6
Automatic matches of the figure's words to Homo sapiens gene names (unchecked): MAST4, FGF2, CXCL12, CXCL5, BCL6B

Caption: The FGF signaling pathway regulates SSC self-renewal during spermatogenesis and ERM transcription factor mediates the FGF2 signaling pathway. In addition, MAST4 interacts with ERM directly and regulates its transcriptional activities. ERM activates the transcription of its target genes and coordinates spermatogonial stem cell self-renewal. Mast4 KO testes show a loss of maintenance of SSC self-renewal and thus present progressive germ cell depletion and an SCO morphology, indicating that MAST4 is involved in the FGF2/ERM pathway in SSC self-renewal.
